Regulated entity: FAD(3-)
Type: chemical
Organism: Homo sapiens
Identifier: CHEBI:57692

Curated causal relations that act on it:
- ACADL (Long-chain specific acyl-CoA dehydrogenase, mitochondrial) down-regulates the quantity of FAD(3-) (chemical) by chemical modification.
  Evidence (PMID 18227065; Homo sapiens): Very-long-chain acyl-CoA dehydrogenase (VLCAD) is a member of the family of acyl-CoA dehydrogenases (ACADs). Very-long-chain acyl-CoA dehydrogenase (VLCAD)3 is one of five acyl-CoA dehydrogenases (ACADs) that catalyze the initial, rate-limiting step of mitochondrial fatty acid β-oxidation, with distinct but overlapping fatty acyl chain-length specificities.When myristoyl-CoA was added, the yellow enzyme solution turned colorless, indicating that the enzyme flavin was reduced by the substrate.
- ACADM (Medium-chain specific acyl-CoA dehydrogenase, mitochondrial) down-regulates the quantity of FAD(3-) (chemical) by chemical modification.
  Evidence (PMID 3035565; Homo sapiens): Medium-chain acyl-CoA dehydrogenase (MCAD; acyl-CoA: (acceptor) 2,3- oxidoreductase, EC 1.3.99.3) is one of three similar enzymes that catalyze the initial step of fatty acid beta-oxidation.
- ACADS (Short-chain specific acyl-CoA dehydrogenase, mitochondrial) down-regulates the quantity of FAD(3-) (chemical) by chemical modification.
  Evidence (PMID 11134486; Homo sapiens): Short-chain acyl-CoA dehydrogenase (SCAD) (EC 1.3.99.2) is the first enzyme of the mitochondrial short-chain β-oxidation spiral catalyzing the dehydrogenation of C4 and C6 fatty acids
  Evidence (PMID 21237683; Homo sapiens): Long-chain fatty acids are an important source of energy in muscle and heart where the acyl-CoA dehydrogenases (ACADs) participate in consecutive cycles of β-oxidation to generate acetyl-CoA and reducing equivalents for generating energy.
- ACADVL (Very long-chain acyl-CoA dehydrogenase, mitochondrial) down-regulates the quantity of FAD(3-) (chemical) by chemical modification.
  Evidence (PMID 20490924; Homo sapiens): VLCAD is a dimer of two identical subunits bound to the inner mitochondrial membrane (Fig. 1) and accepts long chain acyl-CoAs as substrate (Fig. 4a).The different ACADs catalyze the following reaction: acyl-CoA + FAD - trans-2-enoyl-CoA + FADH2